Organism: Bacillus subtilis 168
Source: DBTBS 4.1

Genes
Genes Synonyms Direction Genome position Function COG ID
comA comAA - 3252804..3253448 COG2197TK
yuxO comAB - 3252405..3252785 COG2050Q

Operon evidence: S1 nuclease mapping
Reference: Guillen N, et al. (1989), Weinrauch Y, et al. (1989)
Comments: S1 nuclease mapping showed that termination occurs in the TTATTTT stretch.

Promoters

Binding factor Regulation Location Absolute position Binding seq.(cis-element) Experimental evidence
SigA Promoter -43:+19 3253456..3253517 CGGAAACGACTTGGCACAGGCCAAGTCTTTTTTATAAAATGGAAAAGAGTGAGTAAAAGGGA Weinrauch Y, et al. (1989): S1

Terminator

Terminator sequence Absolute position Position from stop codon Free energy [kcal/mol] Downstream of
AAAAACAGCCGGAACTCTGCCTGTCCGGCTGCTTATTTTTATAAATA
     >>>>>>>>          <<<<<<<<
3252374..3252399
6..31
-17.2
yuxO

Regulated operon: comA-yuxO
